# sirtuin 2
Class: enzyme
Family: Histone deacetylases (HDACs)
Genes: human SIRT2; mouse Sirt2; rat Sirt2

Ligands:
- AGK2 (inhibitor, inhibition; pIC50 4.5-5.8; human; PMID 17588900, 25275824)
- compound 17 [PMID: 23570514] (inhibitor, inhibition; pIC50 8.7; human; PMID 23570514)
- compound 86 [PMID: 26982234] (inhibitor, inhibition, selective; pKi 7.1; human; PMID 26982234)